# IL1B
Organism: Homo sapiens
Protein name: Interleukin-1 beta

Receptors in cell-cell communication lists:
- IL1R1 (Interleukin-1 receptor type 1): listed by Baccin 2019 (via LIANA), CellCall (via LIANA), CellTalkDB, ConnectomeDB2025, EMBRACE (via LIANA), Guide to Pharmacology (via LIANA), HPMR (via LIANA), LRdb, NicheNet v1, NicheNet v2, OmniPath ligrecextra, Pavlicev 2017, Qiao 2014, Ramilowski 2015, Raredon 2019, connectomeDB2020, iTALK; secreted ligand; literature supported; stimulation; cytokine; Interleukins; PMID 9062193, 62193, 9820540, 8142597, 2946959, 9625767, 7878046, 22426547, 7775431, 23431173, 24166242, 17145710, 23331499
- IL1R2 (Interleukin-1 receptor type 2): listed by Baccin 2019 (via LIANA), CellChatDB (via LIANA), CellChatDB v2, CellTalkDB, Cellinker (via LIANA), ConnectomeDB2025, EMBRACE (via LIANA), HPMR (via LIANA), LRdb, NicheNet v1, NicheNet v2, OmniPath ligrecextra, Pavlicev 2017, Qiao 2014, Ramilowski 2015, connectomeDB2020, iTALK; IL1 signalling; secreted signaling; KEGG: hsa04060; secreted ligand; literature supported; inhibition; cytokine; PMID 8332913, 7878046, 20802483, 1833184
- IL1RAP (Interleukin-1 receptor accessory protein): listed by Baccin 2019 (via LIANA), CellCall (via LIANA), CellTalkDB, ConnectomeDB2025, EMBRACE (via LIANA), Guide to Pharmacology (via LIANA), LRdb, NicheNet v1, NicheNet v2, OmniPath ligrecextra, Qiao 2014, Ramilowski 2015, Raredon 2019, connectomeDB2020, iTALK; secreted ligand; literature supported; stimulation; cytokine; Interleukins; PMID 9820540, 11418113, 7775431, 22426547, 20802483, 16306937
- ADRB2 (Beta-2 adrenergic receptor): listed by CellPhoneDB (via LIANA), CellTalkDB, EMBRACE (via LIANA), LIANA consensus, LRdb, NicheNet v1, NicheNet v2, OmniPath ligrecextra, Qiao 2014, Ramilowski 2015, iTALK; literature supported; predicted; cytokine; PMID 11238007
- IL1R1+IL1RAP: listed by CellChatDB (via LIANA), CellChatDB v2, CellPhoneDB v5, Cellinker (via LIANA), ICELLNET (via LIANA), ICELLNET v2, LIANA consensus, OmniPath ligrecextra; IL1 signalling; secreted signaling; KEGG: hsa04060; Signaling by Interleukin; ligand-receptor; Cytokine: IL1 family; stimulation; PMID 20959797, 24332029, 9820540, 62193, 9062193
- IL1R2+IL1RAP: listed by CellPhoneDB v5, ICELLNET (via LIANA), ICELLNET v2, LIANA consensus; Signaling by Interleukin; ligand-receptor; Cytokine: IL1 family; PMID 20959797, 24332029
- IL1B+IL1R1+IL1RAP: listed by CellPhoneDB (via LIANA), OmniPath ligrecextra
- IL1B+IL1R2+IL1RAP: listed by CellPhoneDB (via LIANA), OmniPath ligrecextra
- SIGIRR (Single Ig IL-1-related receptor): listed by CellTalkDB, LIANA consensus; PMID 14715412
- IL12RB2 (Interleukin-12 receptor subunit beta-2): listed by NicheNet v2
- IL1RL1 (Interleukin-1 receptor-like 1): listed by NicheNet v1; predicted
- ITGA5 (Integrin alpha-5): listed by ConnectomeDB2025; PMID 29030430
- ITGAV (Integrin alpha-V): listed by ConnectomeDB2025; PMID 29030430
- ITGB1 (Integrin beta-1): listed by ConnectomeDB2025; PMID 29030430
- ITGB3 (Integrin beta-3): listed by ConnectomeDB2025; PMID 29030430